# ATP:D-fructose-1-phosphate 6-phosphotransferase
KEGG reaction R02071

Equation
ATP + D-Fructose 1-phosphate <=> ADP + beta-D-Fructose 1,6-bisphosphate

Compounds
* ATP (C00002, C10H16N5O13P3)
* ADP (C00008, C10H15N5O10P2)
* D-Fructose 1-phosphate (C01094, C6H13O9P)
* beta-D-Fructose 1,6-bisphosphate (C05378, C6H14O12P2)

Substrate-product pairs
* ATP / ADP (RC00002)
* D-Fructose 1-phosphate / beta-D-Fructose 1,6-bisphosphate (RC00017)

Enzymes
* 1-phosphofructokinase (EC 2.7.1.56)

Orthologs
* 1-phosphofructokinase (fruK, K00882): E. coli fruK

Cross-references
* RHEA: 14216
